Apol8, apolipoprotein L 8 (Mus musculus)
========================================

Lipid-related gene in the LIPID MAPS Proteome Database (LMP002636). Gene ID 239552. UniProt A2VDH7.

Synonyms: 9830006J20Rik; APOL-II; Apol2
Map Location: 15 E1 15
GO function: lipid binding (IEA)
GO process: lipid transport (IEA); lipoprotein metabolic process (IEA)
GO component: extracellular region (IEA)
Domains: Apolipoprotein L